Pathway: lipoteichoic acid biosynthesis
Organism: Bacillus cereus (strain ATCC 10987 / NRS 248)

Class: Cell wall biogenesis

Member: D-alanine--D-alanyl carrier protein ligase, gene dltA (BCE_1487), UniProt Q73BD2, EC 6.2.1.54
  holo-[D-alanyl-carrier protein] + D-alanine + ATP = D-alanyl-[D-alanyl-carrier protein] + AMP + diphosphate [RHEA:55132]
  Location: Cytoplasm
  Function: Catalyzes the first step in the D-alanylation of lipoteichoic acid (LTA), the activation of D-alanine and its transfer onto the D-alanyl carrier protein (Dcp) DltC. In an ATP-dependent two-step reaction, forms a high energy D-alanyl-AMP intermediate, followed by transfer of the D-alanyl residue as a thiol ester to the phosphopantheinyl prosthetic group of the Dcp. D-alanylation of LTA plays an important role in modulating the properties of the cell wall in Gram-positive bacteria, influencing the net charge of the cell wall.
  Evidence for the pathway: by sequence model
Member: D-alanyl carrier protein, gene dltC (BCE_1485), UniProt P61398
  Location: Cytoplasm
  Function: Carrier protein involved in the D-alanylation of lipoteichoic acid (LTA). The loading of thioester-linked D-alanine onto DltC is catalyzed by D-alanine--D-alanyl carrier protein ligase DltA. The DltC-carried D-alanyl group is further transferred to cell membrane phosphatidylglycerol (PG) by forming an ester bond, probably catalyzed by DltD. D-alanylation of LTA plays an important role in modulating the properties of the cell wall in Gram-positive bacteria, influencing the net charge of the cell wall.
  Evidence for the pathway: by sequence model
